swainsonine biosynthetic gene cluster (FunBGCs FBGC00111)

Organism: Chaetothyriaceae sp
Core enzymes: NRPS-PKS

Genes, in cluster order
- swnA (AQV04223.1): aminotransferase SwnA
- swnH1 (AQV04219.1): 2OG-Fe(II)-dependent dioxygenase SwnH1
- swnT: amino-acid permease SwnT
- swnH2 (AQV04220.1): 2OG-Fe(II)-dependent dioxygenase SwnH2
- swnK (AQV04224.1): nonribosomal peptide synthetase-polyketide synthase SwnK
- swnR (AQV04222.1): short-chain dehydrogenase/reductase SwnR
- swnN (AQV04221.1): short-chain dehydrogenase/reductase SwnN

References: PMID 28381497, doi:10.1534/g3.117.041384